Pathway: riboflavin biosynthesis
Organism: Mycobacterium tuberculosis (strain CDC 1551 / Oshkosh)

Class: Cofactor biosynthesis

Sub-pathway: 2-hydroxy-3-oxobutyl phosphate from D-ribulose 5-phosphate
Step 1 of 1: Riboflavin biosynthesis protein RibBA, gene ribBA (MT1458), UniProt P9WHF0, EC 4.1.99.12, 3.5.4.25
  D-ribulose 5-phosphate = (2S)-2-hydroxy-3-oxobutyl phosphate + formate + H(+) [RHEA:18457]
  GTP + 4 H2O = 2,5-diamino-6-hydroxy-4-(5-phosphoribosylamino)-pyrimidine + formate + 2 phosphate + 3 H(+) [RHEA:23704]
  Cofactors: Mg(2+), Mn(2+), Zn(2+)
  Function: Catalyzes the conversion of D-ribulose 5-phosphate to formate and 3,4-dihydroxy-2-butanone 4-phosphate.
  Function: Catalyzes the conversion of GTP to 2,5-diamino-6-ribosylamino-4(3H)-pyrimidinone 5'-phosphate (DARP), formate and pyrophosphate.
  Evidence for the pathway: by sequence model

Sub-pathway: 5-amino-6-(D-ribitylamino)uracil from GTP
Step 1 of 4: Riboflavin biosynthesis protein RibBA, gene ribBA (MT1458), UniProt P9WHF0, EC 4.1.99.12, 3.5.4.25
  D-ribulose 5-phosphate = (2S)-2-hydroxy-3-oxobutyl phosphate + formate + H(+) [RHEA:18457]
  GTP + 4 H2O = 2,5-diamino-6-hydroxy-4-(5-phosphoribosylamino)-pyrimidine + formate + 2 phosphate + 3 H(+) [RHEA:23704]
  Cofactors: Mg(2+), Mn(2+), Zn(2+)
  Function: Catalyzes the conversion of D-ribulose 5-phosphate to formate and 3,4-dihydroxy-2-butanone 4-phosphate.
  Function: Catalyzes the conversion of GTP to 2,5-diamino-6-ribosylamino-4(3H)-pyrimidinone 5'-phosphate (DARP), formate and pyrophosphate.
  Evidence for the pathway: by sequence model
Step 2 of 4: Riboflavin biosynthesis protein RibD, gene ribD (MT1453), UniProt P9WPH0, EC 3.5.4.26, 1.1.1.193
  2,5-diamino-6-hydroxy-4-(5-phosphoribosylamino)-pyrimidine + H2O + H(+) = 5-amino-6-(5-phospho-D-ribosylamino)uracil + NH4(+) [RHEA:21868]
  5-amino-6-(5-phospho-D-ribitylamino)uracil + NADP(+) = 5-amino-6-(5-phospho-D-ribosylamino)uracil + NADPH + H(+) [RHEA:17845]
  Cofactors: Zn(2+)
Step 3 of 4: Riboflavin biosynthesis protein RibD, gene ribD (MT1453), UniProt P9WPH0, EC 3.5.4.26, 1.1.1.193
  2,5-diamino-6-hydroxy-4-(5-phosphoribosylamino)-pyrimidine + H2O + H(+) = 5-amino-6-(5-phospho-D-ribosylamino)uracil + NH4(+) [RHEA:21868]
  5-amino-6-(5-phospho-D-ribitylamino)uracil + NADP(+) = 5-amino-6-(5-phospho-D-ribosylamino)uracil + NADPH + H(+) [RHEA:17845]
  Cofactors: Zn(2+)
  Function: Converts 2,5-diamino-6-(ribosylamino)-4(3h)-pyrimidinone 5'-phosphate into 5-amino-6-(ribosylamino)-2,4(1h,3h)-pyrimidinedione 5'-phosphate.

Sub-pathway: riboflavin from 2-hydroxy-3-oxobutyl phosphate and 5-amino-6-(D-ribitylamino)uracil
Step 1 of 2: 6,7-dimethyl-8-ribityllumazine synthase, gene ribH (MT1459), UniProt P9WHE8, EC 2.5.1.78
  (2S)-2-hydroxy-3-oxobutyl phosphate + 5-amino-6-(D-ribitylamino)uracil = 6,7-dimethyl-8-(1-D-ribityl)lumazine + phosphate + 2 H2O + H(+) [RHEA:26152]
  Function: Catalyzes the formation of 6,7-dimethyl-8-ribityllumazine by condensation of 5-amino-6-(D-ribitylamino)uracil with 3,4-dihydroxy-2-butanone 4-phosphate. This is the penultimate step in the biosynthesis of riboflavin (By similarity).
Step 2 of 2: Riboflavin synthase, gene ribE (MT1456), UniProt P9WK34, EC 2.5.1.9
  2 6,7-dimethyl-8-(1-D-ribityl)lumazine + H(+) = 5-amino-6-(D-ribitylamino)uracil + riboflavin [RHEA:20772]
  Function: Catalyzes the dismutation of two molecules of 6,7-dimethyl-8-ribityllumazine, resulting in the formation of riboflavin and 5-amino-6-(D-ribitylamino)uracil.
